MNXR156053: Enoyl-CoA hydratase (12:3(2E,5Z,8Z))

Reaction: 3-hydroxy-(5Z,8Z)-dodecadienoyl-CoA (MNXM1091772) = (2E,5Z,8Z)-dodecatrienoyl-CoA (MNXM1092810) + H2O (WATER)
Not balanced or not checked.
Compounds:
- 3-hydroxy-(5Z,8Z)-dodecadienoyl-CoA (MNXM1091772; biggM:3hdd58coa)
- (2E,5Z,8Z)-dodecatrienoyl-CoA (MNXM1092810; biggM:dd258coa)
- H2O (WATER; mnx:WATER), H2O, charge 0, SMILES [H]O[H]

The same reaction in each source database:
- BiGG ECH123_2E5Z8Z_m (Enoyl-CoA hydratase (12:3(2E,5Z,8Z))): 3-hydroxy-(5Z,8Z)-dodecadienoyl-CoA = H2O H2O + (2E,5Z,8Z)-dodecatrienoyl-CoA
